SHC1
Organism: Homo sapiens

Complexes listed under this subunit:
- NTRK1, SHC1 [PDB; PDB:1shc]
- CD247, SHC1 [PDB; PDB:1tce]
- Ship-Shc complex, IL-3 stimulated: SHC1, INPP5D [Compleat; PMID 10891441]
- ERBB2-MEMO-SHC complex: ERBB2, SHC1, MEMO1 [CORUM, Compleat; PMID 15156151]
- Il3rb1-Shc complex, IL-3 stimulated: SHC1, CSF2RB [Compleat; PMID 10891441]
- Il3rb1-Shc-Ship complex, IL-3 stimulated: SHC1, CSF2RB, INPP5D [Compleat; PMID 10891441]
- HT_DM_Cluster49: SPRY2, SPRY1, SPRY3, FMNL1, LPL, TNC, SHC1, ACVRL1, SHC2, ACVR1, FGL2, PLA1A, SHC4, LIPI, TMEM184A, FMNL3, LIPH, SHC3, TNR, FMNL2, SPRY4, ABCG4, TMEM184C, TNN, TMEM184B [Compleat; PMID 22036573]